Ssbp1 (MGI:MGI:1920040)
GO-CAM causal activity model. Organism: Mus musculus.

Annotated activities:
- Ssbp1 acts causally upstream of or within mitochondrion organization [PMID 16860483]
Other statements:
- Ssbp1 (located in mitochondrion) [PMID 16860483]